Reaction: NADH (MNXM10) + H(+) (MNXM1) + sophoraflavanone B (MNXM732931) + O2 (MNXM735438) = leachianone G (MNXM2250) + NAD(+) (MNXM8) + H2O (WATER)
Mass and charge balanced.

The same reaction in each source database:
- ModelSEED: NADH + O2 + H+ + Flavaprenin = H2O + NAD + Leachianone G

Names: 8-dimethylallylnaringenin 2'-hydroxylase; 1.14.13.103-RXN.c.metaexp.NAD_NADH; 8-DMAN 2'-hydroxylase; sophoraflavanone-B,NADPH:oxygen oxidoreductase (2'-hydroxylating); 1.14.13.103-RXN.r.metaexp.NAD_NADH
EC numbers: 1.14.13.103 (Transferred entry: 1.14.14.142)
Source identifiers: ModelSEED rxn35615, ModelSEED rxn35617
MetaNetX MNXR180994
